MNXR119665: reaction in the MetaNetX namespace

Reaction: 2 thiosulfate [side 1] = tetrathionate [side 1] + 2 e(-) [side 2]
Not balanced or not checked. Transport between compartments.
Compounds:
- thiosulfate (MNXM1094289; chebi:33542), HO3S2, charge -1, SMILES [H]SS(=O)(=O)[O-]
- tetrathionate (MNXM1781; chebi:15226), O6S4, charge -2, SMILES O=S(=O)([O-])SSS(=O)(=O)[O-]
- e(-) (MNXM861; chebi:10545)

The same reaction in each source database:
- MetaCyc RXN-15839: tetrathionate [outside] + 2 E- [inside] + 2 H+ [outside] => 2 thiosulfate [outside]
